One subsystem of Canto-Encalada2022-FBA of simultaneous degradation of ammonia and pollutants (BioModels BIOMD0000001061), a genome-scale metabolic model of Nitrosomonas europaea: 18 reactions and 17 genes.
The model assigns no subsystems; reactions are grouped by the KEGG pathway of their KEGG reaction, so a group may be only a fragment of its pathway.

- H2O + Agmatine -> Putrescine + Urea in the cytosol. Agmatinase (EC 3.5.3.11), encoded by ALW85_RS05945. Rhea 13929, 13930; KEGG R01157; MetaNetX MNXR95554.
- 2-Oxoglutarate + Putrescine -> 4-Aminobutanal + L-Glutamate in the cytosol. Putrescine Transaminase (EC 2.6.1.29, 2.6.1.82), encoded by ALW85_RS00750. Rhea 23816, 23817; KEGG R01155; MetaNetX MNXR103337.
- Acetyl-CoA + L-Glutamate -> N-Acetyl-L-glutamate + CoA + H+ in the cytosol. N-acetylglutamate synthase (EC 2.3.1.1), encoded by ALW85_RS04065. Rhea 24292, 24293; KEGG R00259; MetaNetX MNXR95259.
- N-Acetyl-L-glutamate + ATP -> N-Acetyl-L-glutamyl 5-phosphate + ADP in the cytosol. Acetylglutamate kinase (EC 2.7.2.8), encoded by ALW85_RS05240. Rhea 14629, 14630; KEGG R02649; MetaNetX MNXR95256.
- N-Acetyl-L-glutamate 5-semialdehyde + NADP+ + Phosphate <-> N-Acetyl-L-glutamyl 5-phosphate + H+ + NADPH in the cytosol. N-acetyl-g-glutamyl-phosphate reductase (EC 1.2.1.38), encoded by ALW85_RS07750. Rhea 21588, 21589; KEGG R03443; MetaNetX MNXR95530.
- N2-Acetyl-L-ornithine + L-Glutamate <-> N-Acetyl-L-glutamate + Ornithine in the cytosol. Ornithine transacetylase (EC 2.3.1.35), encoded by ALW85_RS11565. Rhea 15349, 15350; KEGG R02282; MetaNetX MNXR102221.
- Carbamoyl phosphate + Ornithine <-> L-Citrulline + H+ + Phosphate in the cytosol. Ornithine carbamoyltransferase (EC 2.1.3.3), encoded by ALW85_RS07525. Rhea 19513, 19514; KEGG R01398; MetaNetX MNXR102137.
- L-Aspartate + ATP + L-Citrulline -> AMP + N(omega)-(L-Arginino)succinate + H+ + Diphosphate in the cytosol. Argininosuccinate synthase (EC 6.3.4.5), encoded by ALW85_RS07520. Rhea 10932, 10933; KEGG R01954; MetaNetX MNXR138060.
- N(omega)-(L-Arginino)succinate <-> L-Arginine + Fumarate in the cytosol. Argininosuccinate lyase (EC 4.3.2.1), encoded by ALW85_RS09660. Rhea 24020, 24021; KEGG R01086; MetaNetX MNXR138059.
- N2-Acetyl-L-ornithine + 2-Oxoglutarate <-> N-Acetyl-L-glutamate 5-semialdehyde + L-Glutamate in the cytosol. Acetylornithine transaminase (EC 2.6.1.11), encoded by ALW85_RS07530. Rhea 18049, 18050; KEGG R02283; MetaNetX MNXR95388.
- ATP + L-Glutamate + Ammonium -> ADP + L-Glutamine + H+ + Phosphate in the cytosol. Glutamine synthetase (EC 6.3.1.2), encoded by ALW85_RS02665. Rhea 16169, 16170; KEGG R00253; MetaNetX MNXR100024.
- ATP + L-Glutamate -> ADP + L-Glutamate 5-phosphate in the cytosol. Glutamate 5-kinase (EC 2.7.2.11), encoded by ALW85_RS06715. Rhea 14877, 14878; KEGG R00239; MetaNetX MNXR100277.
- L-Glutamate 5-phosphate + H+ + NADPH -> L-Glutamate 5-semialdehyde + NADP+ + Phosphate in the cytosol. Glutamate-5-semialdehyde dehydrogenase (EC 1.2.1.41), encoded by ALW85_RS11265. Rhea 19541, 19542; KEGG R03313; MetaNetX MNXR99896.
- L-Glutamate 5-semialdehyde <-> 1-Pyrroline-5-carboxylate + H+ + H2O in the cytosol. L-glutamate 5-semialdehyde dehydratase (spontaneous), no gene assigned. Rhea 28234, 28235; KEGG R03314; MetaNetX MNXR99897.
- 1-Pyrroline-5-carboxylate + 2 H+ + NADPH -> NADP+ + L-Proline in the cytosol. Pyrroline-5-carboxylate reductase (EC 1.5.1.2), encoded by ALW85_RS02080. Rhea 14109, 14110; KEGG R01251; MetaNetX MNXR102302.
- 1-Pyrroline-5-carboxylate + 2 H+ + NADH -> NAD+ + L-Proline in the cytosol. Pyrroline-5-carboxylate reductase(nadh) (EC 1.5.1.2, 1.5.99.8), encoded by ALW85_RS02080. Rhea 14105, 14106; KEGG R01248; MetaNetX MNXR102303.
- L-Glutamate + H2O + NADP+ <-> 2-Oxoglutarate + H+ + NADPH + Ammonium in the cytosol. Glutamate dehydrogenase (NADP) (EC 1.4.1.13, 1.4.1.3, 1.4.1.4), encoded by ALW85_RS04490 or ALW85_RS08435. Rhea 11612, 11613; KEGG R00248; MetaNetX MNXR100086.
- S-Adenosylmethioninamine + Putrescine -> 5-Methylthioadenosine + H+ + Spermidine in the cytosol. Spermidine synthase (EC 2.5.1.16), encoded by ALW85_RS01830. Rhea 12721, 12722; KEGG R01920; MetaNetX MNXR95860.

Genes: ALW85_RS05240, ALW85_RS04065, ALW85_RS07530, ALW85_RS07750, ALW85_RS09660, ALW85_RS07520, ALW85_RS11265, ALW85_RS02665, ALW85_RS06715, ALW85_RS04490, ALW85_RS08435, ALW85_RS07525, ALW85_RS11565, ALW85_RS02080, ALW85_RS00750, ALW85_RS01830, ALW85_RS05945

Subsystem: Arginine and proline metabolism